Organism: Heyndrickxia coagulans (Weizmannia coagulans)

Sub-pathway: isocitrate from oxaloacetate
Step 1 of 2: Citrate synthase, gene ctsA, UniProt P27660, EC 2.3.3.16
  oxaloacetate + acetyl-CoA + H2O = citrate + CoA + H(+) [RHEA:16845]

Pathway: tricarboxylic acid cycle (carbohydrate metabolism) in Heyndrickxia coagulans (Weizmannia coagulans).
